Perillaldehyde (cpd01686) in ModelSEED biochemistry

formula C10H14O, charge 0, mass 150.0; SMILES C=C(C)C1CC=C(C=O)CC1; InChIKey RUMOYJJNUMEFDD-UHFFFAOYSA-N

Synonyms: 4-(1-methylethenyl)-1-cyclohexene1-carboxyaldehyde; 4-(prop-1-en-2-yl)cyclohex-1-ene-1-carbaldehyde; CPD-1084; Perillyl aldehyde; p-mentha-1,8-dien-7-al; perillal; perillic aldehyde; perillyl aldehyde

KEGG C02576; MetaCyc CPD-1084; ChEBI 15421; BiGG pylald

Formed in:
- NAD + Perillyl alcohol <=> NADH + H+ + Perillaldehyde (rxn02772, EC 1.1.1.144)
- NAD + Perillyl-Alcohols <=> NADH + H+ + Perillaldehyde (rxn20519, EC 1.1.1.144)
Consumed in:
- H2O + NAD + Perillaldehyde => NADH + 2 H+ + Perillic acid (rxn04234, EC 1.2.1.3)
- NAD + O2 + 2 H+ + Perillaldehyde => H2O + NADH + Perillic acid (rxn21846)
- H2O + NADP + Perillaldehyde => NADPH + 2 H+ + Perillic acid (rxn54921)